A KEGG ortholog group

## Pathways
- RNA degradation (map03018)

## Functional classification
- KEGG Orthology (KO) > Brite Hierarchies > Protein families: genetic information processing > Messenger RNA biogenesis
- Messenger RNA biogenesis > Prokaryotic type > Bacterial mRNA degradation factors > RNA degradosome components > Ribonucreases

Name of this ortholog: ribonuclease J
KEGG ortholog K12574
Symbol: rnj
EC: 3.1.-.-

## Genes in model organisms
- Bacillus subtilis subsp. subtilis 168: rnjA, rnjB
- Mycobacterium tuberculosis H37Rv: Rv2752c
- Synechocystis sp. PCC 6803: slr0551

## Cross-references
- COG: COG0595

## References
- Even S et al. Ribonucleases J1 and J2: two novel endoribonucleases in B.subtilis with functional homology to E.coli RNase E. Nucleic Acids Res 33:2141-52 (2005) doi:10.1093/nar/gki505
